Pathway: selenocysteinyl-tRNA(Sec) biosynthesis
Organism: Azorhizobium caulinodans (strain ATCC 43989 / DSM 5975 / JCM 20966 / LMG 6465 / NBRC 14845 / NCIMB 13405 / ORS 571)

Class: Aminoacyl-tRNA biosynthesis

Sub-pathway: L-seryl-tRNA(Sec) from L-serine and tRNA(Sec)
Step 1 of 1: Serine--tRNA ligase, gene serS (AZC_1739), UniProt A8I4J4, EC 6.1.1.11
  tRNA(Ser) + L-serine + ATP = L-seryl-tRNA(Ser) + AMP + diphosphate + H(+) [RHEA:12292]
  tRNA(Sec) + L-serine + ATP = L-seryl-tRNA(Sec) + AMP + diphosphate + H(+) [RHEA:42580]
  Location: Cytoplasm
  Evidence for the pathway: by sequence model
